HSPA8P14 (Homo sapiens): relations recorded in Comparative Toxicogenomics Database

HSPA8P14 is affected by S-(1,2-dichlorovinyl)-L-cysteine [PMID 35811015]; lipopolysaccharide [PMID 35811015].